Pathway figure: RING finger protein TOPORS modulates the expression of tumor suppressor SMAR1 in colorectal cancer via the TLR4‐TRIF pathway
Paper: RING finger protein TOPORS modulates the expression of tumor suppressor SMAR1 in colorectal cancer via the TLR4‐TRIF pathway. Priyanka Firmal, et al. Mol Oncol. 2022 Apr;16(7):1523-1540. PMC8978522, F6
Text mining of the figure suggests these Homo sapiens genes: IRF3, TLR4, TOPORS, TRAF3, STAT3
Text mining of the figure suggests these Mus musculus genes: Irf3, Tlr4, Topors, Traf3, Stat3

Caption: Working model showing the regulation of SMAR1 upon LPS treatment. TLR4 upon recognizing LPS initiates the signaling cascade. This leads to the activation of transcription factor IRF3 via TLR4‐TRIF‐dependent pathway. IRF3 upon phosphorylation translocates to the nucleus, where it regulates the expression of various type I interferons including IFN‐β. It could also induce the expression of zinc finger protein TOPORS, which further controls the transcription of tumor suppressor SMAR1 via binding to the consensus region present on its promoter. LPS‐induced SMAR1 in return represses the transcription of STAT3 and hence shifts the TAMs toward antitumor M1 profile, whereas upon inhibiting TLR4 pathway using a chemical inhibitor (TAK‐242), the downstream adapter proteins fail to bind to the TIR domain of TLR4. Under such circumstances, even LPS stimulation fails to enhance the expression of TOPORS and SMAR1. In the absence of effective SMAR1 concentration, the repression on STAT3 promoter is released. In excess STAT3 conditions, most of the TAMs tend to polarize to M2 phenotype, which is associated with cancer growth and progression.
